A compound

[Properties]
  Formula: C2H3ClO2
  Exact mass: 93.9822
  Mol weight: 94.50

[Reactions]
  Chloroacetaldehyde + NAD+ + H2O <=> this compound + NADH + H+ (R05286, EC 1.2.1.3)
  this compound + H2O <=> Glycolate + Hydrochloric acid (R05287, EC 3.8.1.2, 3.8.1.3)
  2-Chloro-3-oxoadipate <=> this compound + Succinate (R06855)
  Chloroacetyl chloride + H2O <=> this compound (R07096)

[Pathways]
  Chlorocyclohexane and chlorobenzene degradation (map00361)
  Chloroalkane and chloroalkene degradation (map00625)
  Metabolism of xenobiotics by cytochrome P450 (map00980)
  Metabolic pathways (map01100)
  Microbial metabolism in diverse environments (map01120)

[Classification]
  Lipids > FA  Fatty acyls > FA01 Fatty Acids and Conjugates > FA0109 Halogenated fatty acids
  Pesticides > Pesticides > Herbicides > Others

Name of this compound: Chloroacetic acid
KEGG compound C06755
Also called: Chloroethanoic acid

[Comment]
  Same as: D07677

[Cross-references]
  CAS: 79-11-8
  PubChem: 8976
  ChEBI: 27869
  LIPIDMAPS: LMFA01090068
  PDB-CCD: R3W[PDBj]
  J-GLOBAL: J2.409K
